CPLX1 (complexin 1)
Signalling relations curated in SPIKE. Organism: Homo sapiens.

Interacts with: VAMP2 (IP) [PMID 16189514]